Cyanophycin-aspartate (cpd26761) in ModelSEED biochemistry

formula C44H73N21O20R, charge -1; SMILES *[NH2+][C@@H](CC(=O)N[C@@H](CCC[NH+]=C(N)N)C(=O)[O-])C(=O)N[C@@H](CC(=O)N[C@@H](CCCNC(N)=[NH2+])C(=O)[O-])C(=O)N[C@@H](CC(=O)N[C@@H](CCCNC(N)=[NH2+])C(=O)[O-])C(=O)N[C@@H](CC(=O)N[C@@H](CCCNC(N)=[NH2+])C(=O)[O-])C(=O)N[C@@H](CC(=O)[O-])C(=O)[O-]

Synonyms: [cyanophycin]-L-aspartate

MetaCyc Cyanophycin-aspartate

Formed in:
- ATP + L-Aspartate + Cyanophycin <=> ADP + Phosphate + Cyanophycin-aspartate (rxn19006, EC 6.3.2.29)
Consumed in:
- ATP + L-Arginine + Cyanophycin-aspartate <=> ADP + Phosphate + Cyanophycin (rxn19007, EC 6.3.2.30)